# probable phosphoserine phosphatase (PA4960); also called serB

Organism: Pseudomonas aeruginosa PAO1
Location: Cytoplasmic
General function: metabolic process, L-serine biosynthetic process
Specific function: amino acid binding, phosphatase activity, phosphoserine phosphatase activity

## Reactions
L(or D)-O-phosphoserine + H2O + H+ => serine + phosphate

## Gene Ontology
Function: amino acid binding; phosphatase activity; phosphoserine phosphatase activity
Process: metabolic process; L-serine biosynthetic process